# mip120 (Myb-interacting protein 120) (part 1 of 2)

Organism: Drosophila melanogaster
Source: DroID transcription factor to gene interactions

Targets from REDfly-18-JAN-11 (1):
- Cp18 (Chorion protein 18)

Targets from modENCODE-24-JAN-11 (5163):
Cftr, RpLP1, gfzf, CG42568, Nop17l, cg, ste24a, HemK1, PolQ, CG3021, Cdk7, CG4098, Pka-C3, gny, oaf, Rab21, ND-ACP, grnd, Mybbp1A, Ttc1, Rack1, Rubicon, Alg7, Psa, Grx1,
Cerk, CG5674, CG3918, CG5504, FBgn0015324, CG8237, SdhA, sigmar, CG30423, RanBPM, Su(z)2, CG31717, her, Rbcn-3B, Tsen34, CG17221, CG8188, dob, CG1116, CG3907, CG8173, TBC1D23, CG31549, Psf2, Pvr,
RhoGAP92B, Josd, CG11123, E2f1, Usp12-46, Fim, Cyp1, Herp, mthl9, mst, Lsm11, FBgn0050118, bam, CG15387, CG32147, CG7227, CG32202, Rbsn-5, CG3434, mdy, Trxr1, mRpS18A, l(3)psg2, DMAP1, koi,
CG3309, CG8388, CG33679, FBgn0267727, CG5174, PDCD-5, Itgbn, CG12746, Aatf, mod(mdg4), Tm1, MED7, CG2003, Srg3, Svip, CG15347, pps, TTLL15, Exd2, CG42699, CG32706, CkIIalpha-i3, CG3760, rtv, mip40,
caly, TyrRS-m, CG11562, GramD1B, CG2310, E(var)3-9, CG1265, CG14764, CG4025, CG6204, CG33774, CG7945, trus, nanos, CG30394, Aldh-III, CG34315, RnrS, Atg6, dl, CG5478, CG17186, Uros1, Spt20, Rpn9,
wdn, CG9536, Khc, sn, CG11444, shot, RpL36, Ipo9, CG42637, nSMase, Sys1, CG7101, RpL6, Acox3, tzn, CG15701, Polr1D, eIF3g1, CG17343, CG5346, casp, thr, Map60, sea, Taldo,
slpr, Ntf-2r, HEATR2, CG11030, CG14229, CG1662, CG14881, CG12253, GatA, Septin5, CG4887, Ada1-2, Pgant3, CG32195, CG17002, CG4278, rg, Mccc1, Ibf2, oys, Gclc, SCAR, fz3, eIF3m, Lcp2,
CG16865, CG1703, mRpL39, CG11134, Lam, CG10914, RpS19a, CG13367, Taf9, jp, CG10383, Cyt-b5, IFT57, angel, CG33169, Mfap1, hebe, CG8569, His2Av, Ppcs, l(3)87Df, Nap1, Chchd3, dbo, wds,
thoc7, CG18011, Dlip1, CG10737, sba, Mcr, CG10321, CG8281, mTerf3, CG4806, Scox, Rab9, Mipp2, Vago, CG34194, CG4291, 5PtaseI, CG11586, snf, CG15083, CG12316, CG3527, CG6652, AkhR, SCaMC,
Obp28a, gpp, CG31301, CG6254, Sil1, CG4069, Msh6, frtz, mRpL45, pelo, eEF1gamma, CG8861, CG5087, CG11291, Vps29, Sf3b1, Hsdl2, Rcd5, kst, Cyt-c1, Evi5, mei-P26, CG16896, Pbp49, Cdc14,
CG11737, Vha100-2, IscU, Ranbp21, CG30016, Hnf4, MAGE, mth, FBgn0036998, CG15561, eEF1delta, IleRS-m, CG2790, Rfx, nero, indra, CG7130, RpLP0-like, AMPKalpha, FBgn0038035, CG3662, Cyp6a22, Su(fu), Ars2, Ent1,
ATPsynC, msk, CG13365, CG14982, key, CG32301, CG31139, Pabp2, CG34446, CG9117, CG1951, Pi4KIIIalpha, CG6000, ADD1, brat, CG9485, Ufd1, Chc, CG9150, c(3)G, Mvb12, fln, Scsalpha1, THADA, CG12279,
CG15012, hob, Catsup, mtDNA-helicase, P5CDh1, tty, SdhC, flr, Nin, Atg17, PGS1, CG34308, EloB, CG42542, CG30466, I-2, ERp44, Vml, CG2126, a10, CG14270, mei-W68, CG9300, Nazo, HDAC1,
Ufc1, EMRE, ohgt, Vps8, Clc, Smyd4-4, CG9003, CG42724, Lint-1, ND-42, Nup107, FBgn0050007, CG1671, RpS20, CG33107, CG10467, Ide, CG18335, CG3594, dgt1, Mad, Kap-alpha3, ZAP3, Gk2, CG7881,
CG1910, CG7741, Mos, Non1, Mdh2, Dsp1, CG6178, TTLL12, RpS25, Nph, Hsc70-3, Agpat4, CG13609, Arp3, Ptp4E, parvin, CG12057, Gp150, CG31251, Vrp1, grk, bgcn, Dredd, Grip84, Pp2A-29B,
rin, CG7156, Polr3K, ppl, CSN8, crm, spidey, CG44838, Or9a, ldbr, CanB2, a6, nuf, CG1513, FBgn0034496, MED15, CG32107, TTLL4A, CG4239, CG31021, Nup35, CG6788, Gcn2, Pcd, CG17597,
NFAT, YME1L, CG12213, CR30374, Tao, Ced-12, Jupiter, CG14104, BckdhA, fand, CG6805, Sfxn2, dgrn, Septin2, cpb, Past1, Dgat2, CG33695, Coq6, CG7376, CkIIalpha-i1, Aef1, MESR6, CG10731, Trc8,
Sirt4, HnRNP-K, mrt, Kr-h2, Tfb5, COX5B, CG30001, Lsd-1, hzg, CG11882, Nelf-E, CG4884, Rnp4F, Ube3a, p23, CG32280, Polr3B, RpLP2, RabX1, Indy, Usp14, CG10274, RpS9, tej, PTPMT1,
ValRS, unc-119, B52, chk, Strn-Mlck, CG6195, RpS15Aa, Spt6, Vps4, Ppt2, rpk, DPCoAC, Prosbeta2, Mcm5, puml, nonC, Gr63a, tyf, Tbc1d22, CG9257, CG31960, ida, CG6761, CG7483, mio,
mRpL30, TfIIFbeta, Phs, Diedel, ATP8A, eIF3b, Tim10, Gmppb, Prosalpha7, SelG, CG7289, MED1, Dhrs4, prtp, SMC5, CG9795, CG32100, Mrtf, ninaG, CPT2, Hen1, CG31441, CG17272, CG5080, FBgn0022246,
CG14971, sfl, asRNA:CR42254, udt, Marc, Dgp-1, Tre1, Dsor1, FipoQ, zf30C, Oxp, CG6180, ATPsyndelta, CG11703, CG12134, Oseg1, Spt7, CG4036, Mccc2, PNPase, Tbca, ND-13A, eIF2Bgamma, Tpi, fwd,
msd5, sle, PolrMT, CG14275, Pmm2, Clp, CG12895, mRpS35, eIF2Bepsilon, mRpL14, mRpS25, CG12096, EMC7, CG17068, Exo84, CG1738, CG17562, Ciao1, Hel25E, CycA, Uros2, FBgn0036546, spi, CG5131, swa,
aurB, spn-B, Tcs5, CG1927, CG43693, Trmt112, SmD3, Ypel, CG5886, SerRS-m, CG32576, VhaM9.7-c, Nup54, Rh4, Ugt316A1, Pp2C1, lva, FASN1, galla-2, SelR, CG7110, FBgn0037010, COX7AL2, CG2124, mei-38,
Pcyt1, Rab10, CG11593, CG15011, mRpL41, APC4, usp, Karybeta3, gzl, Atg1, Ssl1, CG10195, skd, CG7215, CCT2, GstE14, Mthfs, Bka, ave, CG2972, NO66, Srp14, IntS14, CG3032, X11L,
CG16736, CG8001, CG5157, Rab26, Ubc10, RagA-B, FBgn0261882, CG8405, CG11986, Fib, Cpr, cue, CG10151, RpL38, BRWD3, del, phr, PolD1, CG11980, mRpL54, CG8204, CG9581, Vps39, Tango14, CG4364,
Sik2, CG31637, FBgn0262511, mRpL38, CG3698, HLH4C, CG15107, CG33116, mthl14, Pkc98E, CG12084, CG11127, FBgn0086899, zpg, sip3, Alp13, FBgn0033356, tant, TyrRS, l(2)34Fd, elm, Hacl, CG1764, mRpL37, wls,
CG14684, Gk1, ro, Pak3, Mks1, CG10863, puc, arr, CG1575, CG14879, cos, EloA, Eno, CG15908, BBS1, egl, Gip, mRpL34, CG13560, CG9933, pyd, mRpL35, Pfk, CG34316, GM130,
CG7824, Pfrx, Vlet, CG13501, CG7208, CG34183, mei-217, Arglu1, Spn55B, GlcAT-S, CG8944, lncRNA:CR30055, eIF4H1, mora, PGRP-LE, CG12576, CG11141, FBgn0011241, Tailor, msl-3, Sgt1, CG8677, Rbp1-like, T48, FBgn0035707,
CG11454, MED6, CG3862, dlt, mle, Dph4, Nup58, AQP, Alg13, vih, Sirt7, ocm, Syngr, Hrb98DE, PolE1, Nle, Prosbeta6, CG12391, CG34208, l(2)37Bb, tgo, CG13123, Gbeta76C, fwe, Panx,
Pop4, Trmt6, CG3634, Polr2M, Tango10, CG1789, Isha, dia, CG9427, cav, pigs, CG8399, mRpL11, pic, CG5742, Sod1, SmD1, Etfb, Ada, Slbp, Pur-alpha, cmet, GEFmeso, SMC3, ome,
jigr1, Mcm2, AcCoAS, pkaap, CG11825, Psi, Elp5, Cdk1, CG42518, ND-B17, CG3744, CG1161, lqf, Nuf2, SpdS, Fam92, CG31360, pyx, Sf3a1, lmgB, CG5245, pigeon, CG6083, l(2)k14505, crim,
und, Ald1, Dp1, MED9, asl, Prx4, Tpt, AlkB, Rpn10, CG11975, Clamp, Nmt, CG14220, dtn, RpS28a, CG7903, RpS7, Pgant6, papi, Hip1, CG13204, ATPsynB, AP-1-2beta, tay, DnaJ-1,
coil, CG9410, FANCI, Nemp, GNBP3, SrpRalpha, CG34149, Klp67A, santa-maria, Pms2, CG5281, Snx3, CG33777, CG44836, Dolk, CG8206, CG13601, CG9875, Rcd-1, Efr, Agpat3, CG14990, CG11436, Sik3, Dmtn,
Acadvl, CG9641, Mtmr6, rnh1, Deaf1, ghi, ATPsynbeta, GstO2, MED27, CG2931, Dyb, CG14618, CG1941, Naa35, CG8366, MED30, Hmu, lin-52, Syb, subdued, galectin, Enoph, CG10222, CG3402, CG31922,
dgt6, park, Pgls, Kots, CG10859, HisCl1, CG2818, CG14043, Acat2, Mys45A, GAPsec, Mic26-27, mtm, CG15650, Sse, mld, CG13887, CG3407, EMC6, PAN3, Rab19, beta4GalNAcTA, Spx, CycG, Jasper,
CG18262, crp, Vps28, Dph2, sut1, tws, Reepl1, PMP34, PIG-B, ND-24, CG11414, lncRNA:CR32027, Cp190, FBgn0035416, CG2260, CG42488, CG30491, MagR, Nsf2, Syx16, Rrp46, Tsp42Eq, Prosap, ric8a, sws,
Hmgcr, lap, CG30349, spin, CG6443, Yip1d1, cnir, Vps16B, norpA, CG34200, CG34126, Madm, l(2)05714, Tsp42Ed, Rab23, vari, CG12824, CG32264, CG17996, CG30046, TM9SF2, Sec22, CG2765, CG2921, Hs2st,
spdi, CG5608, RpS8, CG1275, CG18528, Arts, Gmap, alph, CG14932, neo, CG2186, JhI-21, CG7546, COX7AL, CG10445, CG4338, CG33203, CG1902, NdufA3, CG13319, Shmt, RfC3, CG15375, crq, aux,
CG11200, CG17230, CG13484, Fpps, Os-C, CG14903, Nepl16, lectin-28C, CG5521, Rga, Glyat, CG9646, CG34250, HDAC6, WASp, HERC2, CG14907, CG4502, x16, FBgn0032679, CG8195, CG3803, Arpc1, CG31141, CG32638,
spg, p115, CG15118, roh, SuUR, Mov10, ArgRS-m, Tbc1d8-9, CG6707, Ice2, Polr1A, tor, Polr2A, CG31122, Ctl2, mRpS30, ND-ASHI, CenB1A, DCP2, Plp, mRpL32, Sem1, CG34150, APP-BP1, f,
Hexo1, RhoGAP5A, CG32221, Taf8, Ost48, nmo, ND-15, FBgn0037636, CG7049, Strump, gnu, CG7920, mRpL1, Vps45, Prosalpha2, CG12182, pico, Prosalpha4, CG5013, mew, Phb1, CG10927, GckIII, CG42306, CtsK1,
dare, CG5068, robl, CG14795, AlaRS-m, Sur-8, Atg13, CG17834, SMC2, CG30159, SppL, CG15099, Svil, TAF1B, DCTN2-p50, Usp15-31, FBgn0021818, Ogdh, Zmynd8, car, mre11, mEFTs, Set, CG8531, ValRS-m,
CG9849, CG14983, HP4, CG34423, CG5592, CG32832, Br140, CG17065, hfp, Hsp83, CG4645, CG5235, FBgn0028336, Patj, pbl, CG6230, CG16953, CG10934, Sf3b5, Ask1, CG11883, Larp4B, wgn, SPoCk, RN-tre,
CG33635, CG17385, fliI, nonA-l, CG1371, CG14478, porin, l(2)SH0834, p38c, CG7044, Cyp6u1, Marcal1, dpr14, CG11333, Smg6, ens, CycD, Ythdf, betaGlu, Nagk, Patr-1, Nnf1b, Pi3K68D, CG7011, Xrcc2,
mRpS21, CG8314, CG4511, mRpL18, heph, Flacc, Plekhm1, Zcchc7, CG15098, Nct, ppk29, CG13585, Tbcd, Dp, CG7840, Dhod, RhoGAP16F, CG6693, CG2116, robo1, Alp1, CG6610, CG1418, ReepA, CG1663,
Papst2, cactin, CG7550, FBgn0035002, Fcp3C, CG13096, Ssu72, CG13933, HIP-R, CG33172, POSH, Oli, CG14563, Cpsf6, Rab30, Pdk, CG2224, HBS1, Prx3, boi, Marf, CG14693, CCT5, FBgn0028665, Mgat2,
Asciz, promL, Nepl3, dwg, par-1, Kpc2, CG15747, ifc, RpL37A, CG13185, bdwf, Txl, CG1463, CG9114, Lhr, CR15345, Scm, CG30389, SNRPG, Cpr65Ec, CG5447, CG8249, CG14650, gem, FBgn0041161,
CG3704, Sec15, CG10561, DNAlig1, alpha-Man-IIa, JMJD4, RabX5, CG13970, ClpX, pygo, FBgn0032340, CG12219, homer, CG15120, Ptp10D, CG31752, FBgn0259979, EndoA, CG4617, CG8435, CG2076, galla-1, slgA, Ltn1, Cka,
Urod, AP-2mu, CG10333, IFT43, CG4455, Flo2, Fkbp12, CG1637, plu, CG14641, Flo1, Orct2, udd, wac, CG32817, Galphai, mRpL40, sgg, CD98hc, FBgn0260441, AMPdeam, Ns3, CG13919, Archease, AIF,
CG8441, Snx17, scf, SmF, UbcE2M, CG9515, CG32452, Ing3, Ibf1, fab1, Prosbeta1, CG5382, RpL37-1, CG15514, ball, CG9044, CG12766, cact, if, ZnT35C, NANS, Pten, Atpalpha, mRpL42, CG31633,
stc, dos, Sumo, CkIalpha, Dark, RNF220, Dpm3, Diap1, msn, CG9705, Rcc1, HP1c, Meics, Cbp80, CG7656, E2f2, CG8135, CG10646, Ntmt, Ptp99A, Pis, m-cup, dgo, CG3793, pds5,
Vha16-1, rec, loj, RpL28, CG1105, Usf, Got1, CSN4, Rpn1, Syx8, Flad1, AsnRS, CG10492, Wnk, Vps15, Ptpmeg2, CG9328, cup, CG14630, Paf-AHalpha, Golgin84, hlk, tra, CG4390, TfIIEalpha,
mtd, CG1416, Cfp1, Snm1, Tmem43, CG14610, Sap47, pns, retn, CG42258, CG14207, DnaJ-60, Sfmbt, srw, Pi4KIIalpha, Rrp42, CRMP, CG30484, MED4, CG12118, Btnd, trr, Surf6, Unc50, CG33792,
Wdr33, Chrac-14, Dus4, alpha-Est1, psq, CG1896, Vamp7, Rrp4, Vps52, Hexim, CG7878, p, hop, aPKC, mim, BORCS6, CG4101, mor, ND-B14.5A, CG12857, ENGase, lig, CG42671, CG42445, myd,
rdgBbeta, lectin-22C, Or67b, CG31229, CG5793, CG11698, tou, att-ORFB, PolH, slmb, Rsbp15, CHMP2B, CG5116, CG13177, ND-MNLL, PPP4R2r, ND-13B, dnd, Mco4, CG8209, Arf1, CG9288, Atg8a, CG7985, Skp2,
Pka-C1, fs(1)N, Seipin, CG13430, sbr, Cont, hts, CG2246, Synd, CG15717, CG7506, CG1440, FBgn0032915, CG32069, kibra, CG18048, Gr59a, Muted, nopo, CG6686, Polr3D, Hinfp, crok, Mondo, Dref,
Bub3, Ent2, Sec24AB, CG12194, Clic, MnM, Idi, tacc, Adk3, CG18094, Ccdc114, Spase12, U4-U6-60K, SmD2, Gdap1, CG2202, armi, dpr2, CG15601, CG8067, FBgn0052226, Nadk2, Alp12, Rhau, Graf,
CG8675, CG1578, Naa20A, FBgn0036660, cal1, fzr, Not1, eIF4EHP, nmdyn-D7, bif, Dhdds, CG7564, Yod1, RpL41, CG5377, CG12104, CG11791, Nlp, sgll, Gr97a, Mekk1, gish, CG8379, crc, ClC-c,
ATPsynE, UQCR-C2, CG3589, Rok, CG3420, His3.3A, Irbp18, His4r, JMJD6, CG9471, Rab39, Art3, NdufV3, AspRS-m, CG10338, CG42336, VhaSFD, Hsp110, noi, CG30392, Sec31, Gdap2, SLIRP1, ca, SCCRO3,
Nop60B, Art4, nocte, Prosbeta3, AGO2, CG10194, CG5808, Nuak, CG31381, IKKbeta, Dhc36C, CG12065, CG4619, kin17, CG10674, DCTN6-p27, Sirt2, vig, FBgn0038220, Ire1, RabGGTb, Pez, Cap-D3, Nadk1b, FBgn0019947,
Hmgs, Btk, Synj, Pop5, Non3, tum, Egm, CG9775, Sas-6, Su(P), ox, Akap200, CG11247, Lnpk, OstDelta, CG1486, rb, Afti, FBgn0259700, Ctr9, icln, Alg9, CG6191, mdlc, Dis3l2,
mino, Klp98A, bnl, RecQ5, CG1316, Obp93a, nmdyn-D6, CG17658, Stat92E, Actn, CG5250, Pex11ab, Tsp66E, Gtpx, Sap30, CG14252, CG8929, shu, Wdr81, vib, Sec8, Pino, RhoGEF3, CG8507, Lipt2,
CG10214, btz, Plzf, CG15456, CG10428, CG31109, RfC38, Alg11, TRAM, CG12301, Rpn12, CG12299, Tti1, Rsf1, MICU3, CG32708, CG7997, CG42371, Snx21, Patronin, RpS11, P58IPK, pho, PIG-Wa, Art7,
Gp93, CG32267, AdipoR, Mcm10, FBgn0261593, CG1360, wrd, CG9609, krimp, CSN5, CG6885, nst, ena, CG10555, CG34277, Mvd, CG33791, Ldaf1, Rtf1, CG12025, CG8326, neur, Saf-B, CG4318, FBgn0014002,
Rlip, mRpS31, RpL26, TTLL5, CG9799, CG8176, pinta, CG14969, Cortactin, l(2)k01209, Snx1, CG30091, asrij, eIF3l, CG12849, CG15343, CG8526, CG1983, GatB, MCPH1, Mob4, trc, Nup43, flfl, Hmr,
amx, Usp1, CG5532, CG9393, EMC2A, Rcd2, Dap160, eIF2Bdelta, wts, eIF3d1, CAHbeta, Sdhaf3, twy, Debcl, CG16986, Rad51D, Mesh1, CG11178, Kebab, Tsen2, mTTF, Creld, Pgm2a, CG13926, U2A,
CG4537, CG7341, CG42553, hang, CG17141, Mat89Ba, Brd7-9, Rab35, CtsB, CG2691, Reg-2, brwl, Gga, Npl4, upSET, CG13625, CG15877, Ankrd49, abs, l(2)k10201, sima, Usp47, Nup37, Sce, Dpm1,
CG15096, Nhe3, E(bx), chic, CG6984, Lamtor2, CG2694, anox, RhoGAP68F, ChLD3, Cog1, Prx6a, CG14442, Hsp68, CG7872, CG30103, La, woc, Drsl6, CG9386, Rai1, ZnT77C, CG31493, CG11885, CG11679,
CG8777, Naus, CG16952, CG4497, ScsbetaA, CG12012, MRG15, CG8272, FBgn0003732, CG3308, Axud1, Nop10, CG14860, CG31523, cona, Cyp6g1, CG10336, Upf3, Arp6, Smurf, FBgn0038052, Pus10, cn, Galphaq, alphaSnap,
Fsn, CG13326, Arfrp1, MED10, CG4210, HP5, Tim17b1, CG14341, Su(var)2-10, Sbf, Cox11, CG14339, CG1677, CG5026, rgr, CG4935, Plap, Vha14-1, ms(3)K81, CG34133, CG43367, kune, Rab11, CG42239, CG32813,
CCDC53, CG6171, CG6574, mnb, Rnb, CG6638, CG2906, TMEM216, CG12099, mRpS23, Arl8, CG12499, Pp4-19C, CG13390, beta4GalT7, CG4860, CG10803, CG9135, GMF, CG6712, Lrr47, CG34021, mtsh, CG9356, Ubc4,
Vav, rogdi, ItgaPS5, Kyat, mAcon1, Stt3A, Ubqn, Dip-C, Z600, ReepB, Septin1, CG15111, kcc, Lmpt, Nulp1, levy, CG10874, CaBP1, CG3500, CG18343, CG8858, CG34290, CG18476, Xpac, Ptp61F,
CG12851, regucalcin, Roc1a, SsRbeta, CG15891, AIMP3, CG4896, CG7600, Polr2K, Xe7, CG14777, CG3505, PIG-Wb, Sk2, CG10341, ND-20, shtd, mRpL16, Sym, RluA-2, CG13220, Remo, Ino80, CG9727, CG11583,
Pex16, RabGGTa, CG12948, eIF5B, CG7724, CycB, CG17233, CG15537, Vps51, CG1840, UQCR-14, cuff, Rpe, CG14621, CG31249, CG33969, asf1, l(2)09851, Prx2, Arpc2, CG8319, LSm7, mRpS7, REG, CenG1A,
CG31125, alc, PolI, Argl, CG7275, gammaTub23C, FBgn0083984, Snx6, CG15525, FBgn0260460, Zip88E, anchor, Sar1, Uev1A, Keap1, COX7C, DAAM, CG5726, CG33090, CG31715, nac, l(2)dtl, ey, mmy, Ppt1,
asp, Arpc3B, Tim8, Rbf2, CG3618, Fem-1, mTor, Gli, CG32061, Gem2, CG5554, PpV, MTF-1, eIF3c, Cpr47Ee, Iswi, CG8032, CG10984, RasGAP1, CG10252, Cenp-C, Vang, Rassf, CG5500, ATPsynepsilonL,
Idh, CG11808, CG3663, mod, Acyp2, Prosalpha5, sgl, FBgn0036999, Hsp23, jvl, Septin4, Dab, stai, Slu7, FBgn0015393, FBXO11, CG13339, Trs20, CR30409, gkt, CG31698, Khc-73, CG6700, CG31729, CG18081,
Sirup, Cul5, Cdc42, Adar, GstT3, Uba5, CG31460, Miro, hay, Surf4, ND-51, Scgbeta, GlcAT-I, Tpst, Cmpk, CG14483, mRRF2, nolo, Eaf, Oda, CG10939, faf, Ntf-2, Ctf4, form3,
Src64B, CG8475, CG2162, CG43867, CG6425, Nt5b, ND-B14.7, CG34348, TM9SF4, Vha55, Atg3, CG8892, PI31, ND-B12, Galphao, Cul3, RpL13, pen-2, vnc, Bgb, CG42353, ND-B22, CG9992, CG14671, CG15317,
Polr2H, Epg5, Acat1, CG30122, l(2)k05819, Sans, mu2, CG5641, CG18170, CG3587, CG3356, Polr2I, Arp53D, ND-B15, LeuRS-m, lili, CG15435, CG7194, lin, Vinc, CG30373, CG8460, how, CG17249, RpS21,
PlexB, CG4972, Med, loaf, vis, Raf, FBgn0019643, Agpat2, Zif, CG17271, CAH3, Mgat3, CG10209, Mcm7, CG34376, rut, CG13623, Prp4k, CG4676, CG3368, CG32176, TfIIS, Lrrk, RhoGEF2, ash2,
CG32486, gukh, FBgn0262742, Bap170, rictor, Prosbeta5, Topors, RpS24, CG5065, Task7, Zn72D, Ras64B, CG16964, CG10631, Gar1, Git, Mst36Fa, CG18870, Rcd1, Droj2, CG31635, Nmda1, Akr1B, CheB93a, phr6-4,
Pus1, Cdc37, CG9902, CycE, bocks, Bsg, Nnk, CycB3, Su(H), FBgn0029173, Ufsp2, L2HGDH, Invadolysin, Ack-like, mEFTu1, moi, Aps, CG11696, not, Rabex-5, Rtnl1, CG34033, TSG101, CG7800, CG3337,
flw, Rep, alpha-Man-Ib, CCT1, CG7692, Vps53, l(1)G0289, Phf7, mRRF1, Hyls1, Mrm2, tHMG2, CG4080, CG34231, barc, Neb-cGP, hyx, Dlg5, pad, defl, CG33932, CG15742, Nf-YB, Psf3, Ilp5,
gro, RpL3, dup, CG1750, T3dh, mRNA-cap, CG2059, PolG1, Nup93-1, VhaAC39-2, boca, Tsp42Ef, CG18661, tinc, CG13148, CG11786, Gle1, COX6B, CG3225, Pgi, bin3, Spec2, awd, tex, rump,
PCNA2, Ddx1, ewg, sll, CG4984, wmd, CG9467, S2P, Regnase-1, sau, CG5439, dco, Usp5, CG4281, sstn, CG10903, put, Rpn3, PICK1, CG30010, dgt4, MrgBP, CG3168, ova, rhi,
baz, Adsl, CG8064, Vps50, CG17816, Lis-1, mbf1, CG6470, CG2604, Chd64, CG7611, CG31211, RpS5b, CG14968, CG2656, Ir60e, HPS4, CG2924, CG12877, Patsas, FBgn0028974, bc10, Pus7, CG12123, FBgn0035195,
CG34164, RpS17, Las, CG9008, Adk2, Rpt2, Atac2, Faf2, Mgtor, Nhe1, SrpRbeta, CG4686, PTP-ER, Rilpl, CG9426, snRNP-U1-C, ergic53, p38a, sub, CG31776, Daxx, CG30414, blw, esc, CG18278,
Orc5, CG4949, Kdm3, Den1, FBgn0035411, pain, CG3038, Mapmodulin, CG10809, Serinc, CG13364, CG15404, Su(Tpl), Eip75B, CG17734, l(2)gd1, lilli, PEK, CG5715, Rif1, ACOX1, Zw10, Acsl, eIF2Bbeta, Mlc-c,
Crag, Tspo, Ski6, Stim, CG12728, Tango2, Mms19, Snap24, bigmax, CG1307, Desat1, CG31855, CG12896, scrib, Bruce, CG15653, Gdi, Rae1, fax, CG2247, Orc4, pr, CG10011, CG33230, tapas,
CG3149, CG14710, RpL32, Pgm1, Dci, CG11168, Gyc76C, Nup153, LanB2, CG10898, Polr2L, Rad60, EDTP, Boot, Pglym78, CG5098, Hml, CG11110, qless, CG44774, Cdc7, obe, CG32243, CG14762, FucTB,
CG14712, Ack, CG5823, CycY, tos, Lrch, mus81, SMSr, TBC1D5, Afg3l2, CG2225, mRpS17, FBgn0261353, Socs36E, Rab32, CG8891, goe, ytr, CG31223, CG17019, CG11964, mtgo, CG32795, CG14657, Ppat-Dpck,
GILT2, CG17294, CG34163, Ctr1A, FBgn0033075, CG1492, Rpn7, FBgn0259917, CG6665, mRpL3, Ppa, Rac1, CG5510, spn-E, CG3408, CG7523, CG15916, Tgt, Ccdc58, cN-IIIB, FBgn0259234, CG3294, CG8617, ea, 14-3-3epsilon,
Top1, l(3)L1231, hpo, Smox, gw, snz, CG31759, CG8414, Tig, Cap-D2, OXA1L, DppIII, mfrn, dock, CG2811, RpL24-like, Fibp, Cap-G, CSN6, Tbp, eIF3e, IntS8, CG14488, CG6927, CG4593,
CG42232, XNP, BtbVII, Rpt3R, CG13531, CG6928, MME1, Tim9a, CG6607, Rab6, gwl, FBgn0033465, CG4293, CG18004, CG3436, Fdx2, Aptx, Pi3K21B, Es2, Rrp40, alpha-Man-IIb, mRF1, Cdc2rk, twr, CG11403,
nclb, mof, Sps1, CG3919, CG13876, CG6454, Nup75, CG1354, Syx13, ari-2, CG8191, CG7420, bora, Hsp67Bc, Tsp96F, CG8046, CG14696, Atg18b, dbe, CG5498, CG10466, CG11811, BEAF-32, IntS6, drongo,
Tctp, RpS14a, SREBP, twit, CG6621, Adi1, RpL30, CG14074, Pp2B-14D, CG14715, RpL13A, CG4456, Dlip3, H, CG11590, spas, lost, sp3, Arl2, fs(1)h, dhd, Sptz, mats, dmrt93B, CG1603,
ND-B8, CG10413, Set2, CG3815, CG1602, Nelf-A, CG7639, Tsp42Ea, shakB, CG15362, CG7379, ana2, CG4911, FBgn0034967, Klc, Acf, alpha-Spec, Clbn, bsk, Asph, CG10866, CG3626, spag, FBgn0000409, RhoGAP54D,
STUB1, Grip71, Dad, r2d2, Act42A, CG2063, CG11334, EMC2B, CG6345, CG9706, CG15443, CG11617, Larp7, pths, CG11149, fidipidine, l(3)mbt, FoxP, Gug, pins, CG5515, CG14244, CG34203, CG32344, O-fut2,
Ets97D, Iru, CG1636, Argk1, EMC3, mia, CG14130, mkg-p, Mppe, CG2017, chb, Diap2, CG34199, Boh2, inc, CG10602, CG1640, CG18336, CG2701, BuGZ, cyc, CG11699, CG31344, CG10943, CG30033,
Drp1, CG7943, CG32485, Tsp86D, CASK, Use1, CG3448, Unc-76, FBgn0033342, sip2, Cpes, gbb, CG3860, Ak6, CG4627, P5cr, CG30109, Pfdn6, Cep135, MYPT-75D, Ufsp1, az2, CG4880, Trx2, Vsp37A,
ras, CG17292, rod, Cks85A, CG30496, CG8950, CG33672, Lamtor4, CG10543, CG5274, tef, Odj, Gpdh1, Dera, mus201, SecS, IntS4, shrb, CG10137, CG3558, CG33229, CG31126, Cdc6, Bet5, CG14966,
Prps, FBgn0260388, CG1542, daed, Gmppa, CG12321, CG9919, Pli, Cul4, CG31626, Pi3K92E, CG9886, muskelin, CG7367, CG6650, mRpS16, Drsl1, ND-49, Agpat1, Ripalpha, sky, GstO1, Gale, Cdep, Hrd3
